Organism: Homo sapiens

Regulation collected from pathway and interaction resources:
ACE2 (Angiotensin-converting enzyme 2) activates [this gene product] [SIGNOR; PMID 11815627]
HIF1A (Hypoxia-inducible factor 1-alpha) induces transcription of [this gene product] [ExTRI, GEREDB, TFe, DoRothEA confidence A; PMID 17878221, 18617693]
PPARGC1A (Peroxisome proliferator-activated receptor gamma coactivator 1-alpha) induces transcription of [this gene product] [NTNU.Curated; PMID 18501443]
STAT3 (Signal transducer and activator of transcription 3) induces transcription of [this gene product] [ExTRI, NTNU.Curated; PMID 18818315]
hsa-miR-124-3p targets the mRNA of [this gene product] [miRTarBase; PMID 32692577]
hsa-miR-182-5p targets the mRNA of [this gene product] [miRTarBase; PMID 32099369]
hsa-miR-193b-5p targets the mRNA of [this gene product] [miRTarBase; PMID 32803505]
hsa-miR-224-5p targets the mRNA of [this gene product] [miRTarBase; PMID 25532941]
hsa-miR-424-5p targets the mRNA of [this gene product] [miRTarBase; PMID 32774725]

Intercellular roles and location: extracellular, intracellular, ligand, secreted

Target: APLN
Identifier: Q9ULZ1
Protein name: Apelin